QARS1 (glutaminyl-tRNA synthetase)
Signalling relations curated in SPIKE. Organism: Homo sapiens.

- Interacts with: DUSP11 (IP) [PMID 16169070]; TRAF2 (IP) [PMID 16189514, 16713569]; MAP3K14 (Y2H) [PMID 14743216, 17145710]; HSP90AA1 (IP) [PMID 10913161, 16189514]; PRRC2A (IP) [PMID 14667819, 16713569]; ASL (IP) [PMID 16189514]; RNF11 (IP) [PMID 15231748, 16189514]; SMAD9 (IP) [PMID 15231748, 16189514]; PHLDA3 (Y2H) [PMID 17145710]; IKBKE (Y2H) [PMID 17145710]; CPNE3 (IP) [PMID 16169070]